Relations of Homo sapiens SMPD3 in HumanCyc, through Pathway Commons
These relations were computed from reaction records, so a cited paper may support only one of the underlying steps.

SMPD3 catalyses a step that follows the step catalysed by SAMD8; SGMS1 [PMID 10395296, 12154098, 12566438, 12866359, 15051724, 15271800 and 1 more]; SGMS2.
SMPD3 catalyses a step that precedes the step catalysed by ASAH2 [PMID 9520418, 10823942, 12566438, 12885774, 15458386, 15845354 and 1 more]; CERK [PMID 9520418, 10823942, 11956206, 12566438, 12885774, 15458386 and 2 more]; PCYT1A [PMID 7918629]; PCYT1B; PHOSPHO1 [PMID 15175005]; SAMD8; SGMS1 [PMID 10395296, 12154098, 12566438, 12866359, 15051724, 15271800 and 1 more]; SGMS2 [PMID 4339164, 4817756, 9520418, 10823942, 12566438, 12885774 and 6 more].
SMPD3 controls consumption of sphingomyelin d18:1(1+) [PMID 10823942].
SMPD3 controls production of ceramide; choline phosphate(1-) [PMID 9520418, 10823942, 12566438, 12885774, 15458386].